Reaction: CO2 + (E)-7-(methylsulfanyl)heptanal oxime + 2 [Oxidized NADPH---hemoprotein reductase] + 3 H2O = 2 [Reduced NADPH---hemoprotein reductase] + L-tetrahomomethionine + 2 O2
Not balanced or not checked.
Compounds:
- CO2 (MNXM13; chebi:16526), CO2, charge 0, SMILES O=C=O
- (E)-7-(methylsulfanyl)heptanal oxime (MNXM3520; chebi:134683), C8H17NOS, charge 0, SMILES CSCCCCCC/C=N/O
- [Oxidized NADPH---hemoprotein reductase] (MNXM729103; keggC:C03161)
- H2O (WATER; mnx:WATER), H2O, charge 0, SMILES [H]O[H]
- [Reduced NADPH---hemoprotein reductase] (MNXM728239; keggC:C03024)
- L-tetrahomomethionine (MNXM730745; chebi:134634), C9H19NO2S, charge 0, SMILES CSCCCCCC[C@H]([NH3+])C(=O)[O-]
- O2 (MNXM735438; chebi:15379), O2, charge 0, SMILES O=O

The same reaction in each source database:
- KEGG: Tetrahomomethionine + 2 [Reduced NADPH---hemoprotein reductase] + 2 Oxygen <=> 7-Methylthioheptanaldoxime + 2 [Oxidized NADPH---hemoprotein reductase] + CO2 + 3 H2O

Names: tetrahomomethionine,[NADPH---hemoprotein reductase]:oxygen oxidoreductase; homomethionine N-monooxygenase
EC numbers: 1.14.14.42 (homomethionine N-monooxygenase)
Source identifiers: KEGG R08673
MetaNetX MNXR150373
